Data on one enzyme class from the literature (BRENDA)
Reaction: staphylopine + NADP+ + H2O = (2S)-2-amino-4-{[(1R)-1-carboxy-2-(1H-imidazol-4-yl)ethyl]amino}butanoate + pyruvate + NADPH + H+
Natural substrates and products in Staphylococcus aureus: (2S)-2-amino-4-[[(1R)-1-carboxy-2-(1H-imidazol-4-yl)ethyl]amino]butanoate + pyruvate + NADPH + H+ -> staphylopine + NADP+ + H2O (the enzyme catalyses the last reaction in the biosynthesis of the metallophore staphylopine. The metallophore play an important role in metal acquisition of zinc, cobalt, nickel, and iron and is also associated with the pathogenesis of several disease states) [McFarlane 2018]; (2S)-2-amino-4-[[(1R)-1-carboxy-2-(1H-imidazol-4-yl)ethyl]amino]butanoate + pyruvate + NADPH + H+ -> staphylopine + NADP+ + H2O (the enzyme catalyses the last reaction in the biosynthesis of the metallophore staphylopine, which is involved in the acquisition of nickel, copper, and cobalt) [Ghssein 2016]
Substrates and products in Staphylococcus aureus: (2S)-2-amino-4-[[(1R)-1-carboxy-2-(1H-imidazol-4-yl)ethyl]amino]butanoate + glyoxylate + NADPH + H+ -> ? + NADP+ + H2O (the enzyme prefers the alpha-oxo acid substrate pyruvate but also exhibits limited turnover with oxaloacetate and glyoxylate) [McFarlane 2018]; (2S)-2-amino-4-[[(1R)-1-carboxy-2-(1H-imidazol-4-yl)ethyl]amino]butanoate + oxaloacetate + NADPH + H+ -> ? + NADP+ + H2O (the enzyme prefers the alpha-oxo acid substrate pyruvate but also exhibits limited turnover with oxaloacetate and glyoxylate) [McFarlane 2018]; (2S)-2-amino-4-[[(1R)-1-carboxy-2-(1H-imidazol-4-yl)ethyl]amino]butanoate + pyruvate + NADPH + H+ -> staphylopine + NADP+ + H2O (the enzyme prefers the alpha-oxo acid substrate pyruvate but also exhibits limited turnover with oxaloacetate and glyoxylate) [McFarlane 2018]; (2S)-2-amino-4-[[(1R)-1-carboxy-2-(1H-imidazol-4-yl)ethyl]amino]butanoate + pyruvate + NADPH + H+ -> staphylopine + NADP+ + H2O [Ghssein 2016]
Cofactors in Staphylococcus aureus: NADPH (the enzyme is specific for NADPH) [McFarlane 2018, Ghssein 2016]
KM in Staphylococcus aureus: 0.029 mM for pyruvate (pH 8.0, 22°C) [McFarlane 2018]; 1.4 mM for oxaloacetate (pH 8.0, 22°C) [McFarlane 2018]; 3 mM for glyoxylate (pH 8.0, 22°C) [McFarlane 2018]
kcat in Staphylococcus aureus: 0.074 s-1 for glyoxylate (pH 8.0, 22°C) [McFarlane 2018]; 0.26 s-1 for NADPH (pH 8.0, 22°C) [McFarlane 2018]; 0.26 s-1 for pyruvate (pH 8.0, 22°C) [McFarlane 2018]; 0.26 s-1 for oxaloacetate (pH 8.0, 22°C) [McFarlane 2018]
kcat/KM in Staphylococcus aureus: 0.024 mM-1 s-1 for glyoxylate (pH 8.0, 22°C) [McFarlane 2018]; 0.18 mM-1 s-1 for oxaloacetate (pH 8.0, 22°C) [McFarlane 2018]; 8.9 mM-1 s-1 for pyruvate (pH 8.0, 22°C) [McFarlane 2018]
Function in Staphylococcus aureus: metabolism (the enzyme catalyses the last reaction in the biosynthesis of the metallophore staphylopine. The metallophore play an important role in metal acquisition of zinc, cobalt, nickel, and iron and is also associated with the pathogenesis of several disease states) [McFarlane 2018]; physiological function (the enzyme catalyses the last reaction in the biosynthesis of the metallophore staphylopine. The metallophore play an important role in metal acquisition of zinc, cobalt, nickel, and iron and is also associated with the pathogenesis of several disease states) [McFarlane 2018]; metabolism (the enzyme catalyses the last reaction in the biosynthesis of the metallophore staphylopine, which is involved in the acquisition of nickel, copper, and cobalt) [Ghssein 2016]; physiological function (the enzyme catalyses the last reaction in the biosynthesis of the metallophore staphylopine, which is involved in the acquisition of nickel, copper, and cobalt) [Ghssein 2016]
Subunits in Staphylococcus aureus: dimer [McFarlane 2018]
pH optimum in Staphylococcus aureus: 8 (assay at) [McFarlane 2018]
Temperature optimum in Staphylococcus aureus: 22 °C (assay at) [McFarlane 2018]
Crystal structure in Staphylococcus aureus: crystals are grown in hanging drops composed of 0.0015 ml of protein and 0.0015 ml of well solution at 24°C. The crystals are transferred into well solution supplemented with 25% glycerol as a cryoprotectant and flash-cooled in liquid nitrogen prior to data collection [McFarlane 2018]
Cloning in Staphylococcus aureus: expression in Escherichia coli [McFarlane 2018]
Natural substrates and products in Staphylococcus aureus ATCC 700699: (2S)-2-amino-4-[[(1R)-1-carboxy-2-(1H-imidazol-4-yl)ethyl]amino]butanoate + pyruvate + NADPH + H+ -> staphylopine + NADP+ + H2O (the enzyme catalyses the last reaction in the biosynthesis of the metallophore staphylopine. The metallophore play an important role in metal acquisition of zinc, cobalt, nickel, and iron and is also associated with the pathogenesis of several disease states) [McFarlane 2018]; (2S)-2-amino-4-[[(1R)-1-carboxy-2-(1H-imidazol-4-yl)ethyl]amino]butanoate + pyruvate + NADPH + H+ -> staphylopine + NADP+ + H2O (the enzyme catalyses the last reaction in the biosynthesis of the metallophore staphylopine, which is involved in the acquisition of nickel, copper, and cobalt) [Ghssein 2016]
Substrates and products in Staphylococcus aureus ATCC 700699: (2S)-2-amino-4-[[(1R)-1-carboxy-2-(1H-imidazol-4-yl)ethyl]amino]butanoate + glyoxylate + NADPH + H+ -> ? + NADP+ + H2O (the enzyme prefers the alpha-oxo acid substrate pyruvate but also exhibits limited turnover with oxaloacetate and glyoxylate) [McFarlane 2018]; (2S)-2-amino-4-[[(1R)-1-carboxy-2-(1H-imidazol-4-yl)ethyl]amino]butanoate + oxaloacetate + NADPH + H+ -> ? + NADP+ + H2O (the enzyme prefers the alpha-oxo acid substrate pyruvate but also exhibits limited turnover with oxaloacetate and glyoxylate) [McFarlane 2018]; (2S)-2-amino-4-[[(1R)-1-carboxy-2-(1H-imidazol-4-yl)ethyl]amino]butanoate + pyruvate + NADPH + H+ -> staphylopine + NADP+ + H2O (the enzyme prefers the alpha-oxo acid substrate pyruvate but also exhibits limited turnover with oxaloacetate and glyoxylate) [McFarlane 2018]; (2S)-2-amino-4-[[(1R)-1-carboxy-2-(1H-imidazol-4-yl)ethyl]amino]butanoate + pyruvate + NADPH + H+ -> staphylopine + NADP+ + H2O [Ghssein 2016]

Enzyme: EC 1.5.1.52: staphylopine dehydrogenase.
Class: Oxidoreductases > Acting on the CH-NH group of donors > With NAD+ or NADP+ as acceptor
Synonyms: cntM, SaODH, sav2468, staphylopine synthase
MetaCyc pathways: staphylopine biosynthesis
Protein in Staphylococcus aureus: cntM (A0A0H3JT80) [McFarlane 2018, Ghssein 2016]
Names used in Staphylococcus aureus: SaODH [McFarlane 2018]; cntM [Ghssein 2016]; sav2468 [Ghssein 2016]
Protein in Staphylococcus aureus ATCC 700699: cntM (A0A0H3JT80) [McFarlane 2018, Ghssein 2016]

References:
[McFarlane 2018] McFarlane, J.S.; Davis, C.L.; Lamb, A.L. Staphylopine, pseudopaline, and yersinopine dehydrogenases A structural and kinetic analysis of a new functional class of opine dehydrogenase (2018), J. Biol. Chem., 293, 8009-8019 .
[Ghssein 2016] Ghssein, G.; Brutesco, C.; Ouerdane, L.; Fojcik, C.; Izaute, A.; Wang, S.; Hajjar, C.; Lobinski, R.; Lemaire, D.; Richaud, P.; Voulhoux, R.; Espaillat, A.; Cava, F.; Pignol, D.; Borezee-Durant, E.; Arnoux, P. Biosynthesis of a broad-spectrum nicotianamine-like metallophore in Staphylococcus aureus (2016), Science, 352, 1105-1109 .